A compound

## Properties
Formula: C5H10O4
Exact mass: 134.0579
Mol weight: 134.13

This compound is 2-Deoxy-L-arabinose.
KEGG compound C02783

## Cross-references
PubChem: 5734
ChEBI: 182412 27816
J-GLOBAL: J1.258.638H
